Activated BMP/TGF-beta pathway
Key event 2171, AOP-Wiki

Level of organisation: Cellular
Upstream events: Increase, Oxidative Stress
Downstream events: increased，Vascular endothelial dysfunction

Part of:
- The AOP framework on ROS-mediated oxidative stress induced vascular disrupting effects (AOP 511, as key event)